homogalacturonan degradation (MetaCyc pathway; reactions matched in BKMS-react)

- no enzyme assigned: methyl-esterified homogalacturonan = methanol + D-galactopyranuronate + 4-deoxy-L-threo-hex-4-enopyranuronate
   note: natural substrates
   ids: MetaCyc RXN-19783
Gene names in square brackets are Swiss-Prot proteins with that EC number.